MNXR142776: Demand for ({[(mannosyl),(phosphoethanolaminyl)]-dimannosyl},{phosphoethanolaminyl})-mannosyl-glucosaminyl-acylphosphatidylinositol-Protein (M4B), Endoplasmatic Reticulum

Reaction: ({[(mannosyl),(phosphoethanolaminyl)]-dimannosyl},{phosphoethanolaminyl})-mannosyl-glucosaminyl-acylphosphatidylinositol-Protein (M4B) [side 1] = ({[(mannosyl),(phosphoethanolaminyl)]-dimannosyl},{phosphoethanolaminyl})-mannosyl-glucosaminyl-acylphosphatidylinositol-Protein (M4B) [side 2]
Mass and charge balanced. Transport between compartments.
Compounds:
- ({[(mannosyl),(phosphoethanolaminyl)]-dimannosyl},{phosphoethanolaminyl})-mannosyl-glucosaminyl-acylphosphatidylinositol-Protein (M4B) (MNXM13802; biggM:mem2emgacpail_prot_hs)

The same reaction in each source database:
- BiGG DM_mem2emgacpail_prot_hs_r (Demand for ({[(mannosyl),(phosphoethanolaminyl)]-dimannosyl},{phosphoethanolaminyl})-mannosyl-glucosaminyl-acylphosphatidylinositol-Protein (M4B), Endoplasmatic Reticulum): ({[(mannosyl),(phosphoethanolaminyl)]-dimannosyl},{phosphoethanolaminyl})-mannosyl-glucosaminyl-acylphosphatidylinositol-Protein (M4B) [model boundary] = ({[(mannosyl),(phosphoethanolaminyl)]-dimannosyl},{phosphoethanolaminyl})-mannosyl-glucosaminyl-acylphosphatidylinositol-Protein (M4B) [endoplasmic reticulum]
- BiGG EX_mem2emgacpail_prot_hs_e (HMR 9712): ({[(mannosyl),(phosphoethanolaminyl)]-dimannosyl},{phosphoethanolaminyl})-mannosyl-glucosaminyl-acylphosphatidylinositol-Protein (M4B) [model boundary] = ({[(mannosyl),(phosphoethanolaminyl)]-dimannosyl},{phosphoethanolaminyl})-mannosyl-glucosaminyl-acylphosphatidylinositol-Protein (M4B) [extracellular]
- BiGG HMR_9631 (HMR 9631): ({[(mannosyl),(phosphoethanolaminyl)]-dimannosyl},{phosphoethanolaminyl})-mannosyl-glucosaminyl-acylphosphatidylinositol-Protein (M4B) [cytosol] = ({[(mannosyl),(phosphoethanolaminyl)]-dimannosyl},{phosphoethanolaminyl})-mannosyl-glucosaminyl-acylphosphatidylinositol-Protein (M4B) [endoplasmic reticulum]
- BiGG HMR_9663 (HMR 9663): ({[(mannosyl),(phosphoethanolaminyl)]-dimannosyl},{phosphoethanolaminyl})-mannosyl-glucosaminyl-acylphosphatidylinositol-Protein (M4B) [extracellular] = ({[(mannosyl),(phosphoethanolaminyl)]-dimannosyl},{phosphoethanolaminyl})-mannosyl-glucosaminyl-acylphosphatidylinositol-Protein (M4B) [cytosol]
